MNXR131450: primary-amine oxidase

Reaction: 3-Methylaminopropion aldehyde (MNXM166204) + NH4(+) (MNXM729302) + H2O2 (MNXM732620) = compound 0052796 (MNXM168571) + O2 (MNXM735438) + H2O (WATER)
Not balanced or not checked.
EC numbers: 1.4.3.21 (primary-amine oxidase)

The same reaction in each source database:
- SABIO-RK 12692: H2O + O2 + N-Methyl-1,3-Diaminopropane = NH3 + H2O2 + 3-Methylaminopropion aldehyde
